Organism: Cenarchaeum symbiosum

Sub-pathway: D-glyceraldehyde 3-phosphate from glycerone phosphate
Step 1 of 1: Triosephosphate isomerase, gene tpiA, UniProt O74067, EC 5.3.1.1
  D-glyceraldehyde 3-phosphate = dihydroxyacetone phosphate [RHEA:18585]
  Location: Cytoplasm
  Function: Involved in the gluconeogenesis. Catalyzes stereospecifically the conversion of dihydroxyacetone phosphate (DHAP) to D-glyceraldehyde-3-phosphate (G3P).
  Evidence for the pathway: by sequence model

Pathway: glycolysis (carbohydrate degradation) in Cenarchaeum symbiosum.
